Organism: Borreliella burgdorferi (strain ATCC 35210 / DSM 4680 / CIP 102532 / B31) (Borrelia burgdorferi)

Sub-pathway: GMP from XMP (L-Gln route)
Step 1 of 1: GMP synthase [glutamine-hydrolyzing], gene guaA (BB_B18), UniProt P0CL64, EC 6.3.5.2
  XMP + L-glutamine + ATP + H2O = GMP + L-glutamate + AMP + diphosphate + 2 H(+) [RHEA:11680]

Pathway: GMP biosynthesis (purine metabolism) in Borreliella burgdorferi (strain ATCC 35210 / DSM 4680 / CIP 102532 / B31) (Borrelia burgdorferi).
